Ortholog: activin receptor type-2B
KEGG ortholog K13596
Symbol: ACVR2B
EC: 2.7.11.30

## Pathways
- Cytokine-cytokine receptor interaction (map04060)
- TGF-beta signaling pathway (map04350)
- Signaling pathways regulating pluripotency of stem cells (map04550)
- map04900 (map04900)
- Fluid shear stress and atherosclerosis (map05418)

## Diseases
- Heterotaxy (H00632)

## Functional classification
- KEGG Orthology (KO) > Brite Hierarchies > Protein families: metabolism > Protein kinases
- Enzymes > 2. Transferases > 2.7  Transferring phosphorus-containing groups > 2.7.11  Protein-serine/threonine kinases > 2.7.11.30  receptor protein serine/threonine kinase
- Protein kinases > Receptor serine/threonine kinases (RSTK): TKL group > TGFBR2 family [OT]

## Genes in model organisms
- Homo sapiens (human): ACVR2B
- Mus musculus (house mouse): Acvr2a, Acvr2b
- Drosophila melanogaster (fruit fly): put
- Caenorhabditis elegans (nematode): daf-4
- Rattus norvegicus (rat): Acvr2b
- Danio rerio (zebrafish): acvr2bb, acvr2ba

## Cross-references
- GO: 0016362

## References
- Hilden K et al. Expression of type II activin receptor genes during differentiation of human K562 cells and cDNA cloning of the human type IIB activin receptor. Blood 83:2163-70 (1994) PMID:8161782
